microRNA: mmu-miR-466f
Species: Mus musculus
Database: miRTarBase
Content: experimentally tested microRNA to target interactions; genes are those of the organism named

Weak evidence from HITS-CLIP, PMID 19536157 (1):
Trp53i11

Weak evidence from HITS-CLIP, PMID 21258322 (9):
- Tmem236 (transmembrane protein 236)
- Acot2 (acyl-CoA thioesterase 2)
- Ascl4 (achaete-scute family bHLH transcription factor 4)
- Gnal (guanine nucleotide binding protein, alpha stimulating, olfactory type)
- Dmd (dystrophin, muscular dystrophy)
- Lcp2 (lymphocyte cytosolic protein 2)
- Mbnl3 (muscleblind like splicing factor 3)
- Bend3 (BEN domain containing 3)
- Baz2b (bromodomain adjacent to zinc finger domain, 2B)

Weak evidence from HITS-CLIP, PMID 23142080 (1):
Emc3

Weak evidence from HITS-CLIP, PMID 23597149 (18):
- Ceacam1 (CEA cell adhesion molecule 1)
- Dnase1l3 (deoxyribonuclease 1-like 3)
- Draxin (dorsal inhibitory axon guidance protein)
- Eogt (EGF domain specific O-linked N-acetylglucosamine transferase)
- Fbrs (fibrosin)
- Frmd5 (FERM domain containing 5)
- Itga11 (integrin alpha 11)
- Kank2 (KN motif and ankyrin repeat domains 2)
- Lhx6 (LIM homeobox protein 6)
- Map3k7 (mitogen-activated protein kinase kinase kinase 7)
- Mcidas (multiciliate differentiation and DNA synthesis associated cell cycle protein)
- Nat8l (N-acetyltransferase 8-like)
- Prdm8 (PR domain containing 8)
- Rfx3 (regulatory factor X, 3 (influences HLA class II expression))
- Slc25a12 (solute carrier family 25 (mitochondrial carrier, Aralar), member 12)
- Thsd4 (thrombospondin, type I, domain containing 4)
- Zfand2a (zinc finger, AN1-type domain 2A)
- Zfp641 (zinc finger protein 641)

Weak evidence from HITS-CLIP, PMID 25083871 (13):
- Srp72 (signal recognition particle 72)
- Rab11fip1 (RAB11 family interacting protein 1 (class I))
- Pogk (pogo transposable element with KRAB domain)
- Edaradd (EDAR associated via death domain)
- Mfap3l (microfibrillar-associated protein 3-like)
- Neu1 (neuraminidase 1)
- Fam169b (family with sequence similarity 169, member B)
- Rasal2 (RAS protein activator like 2)
- Ccdc169 (coiled-coil domain containing 169)
- Agtrap (angiotensin II, type I receptor-associated protein)
- Klhl23 (kelch-like 23)
- Ltf (lactotransferrin)
- Gdpgp1 (GDP-D-glucose phosphorylase 1)
